RHEA:77719: a neolactoside IV(3)-alpha-NeuGc-nLc4Cer(d18:1(4E)) + UDP-N-acetyl-alpha-D-galactosamine = a neolactoside IV(4)-beta-GalNAc-IV(3)-alpha-NeuGc-nLc4Cer(d18:1(4E)) + UDP + H(+)

Left side:
- a neolactoside IV(3)-alpha-NeuGc-nLc4Cer(d18:1(4E)) [α-N-glycoloylneuraminosyl-(2→3)-β-D-galactosyl-(1→4)-N-acetyl-β-D-glucosaminyl-(1→3)-β-D-galactosyl-(1→4)-β-D-glucosyl-(1↔1')-ceramide(d18:1(4E))(1−)]: CHEBI:144603; formula C56H95N3O32R, charge -1; SMILES *C(=O)N[C@@H](CO[C@@H]1O[C@H](CO)[C@@H](O[C@@H]2O[C@H](CO)[C@H](O)[C@H](O[C@@H]3O[C@H](CO)[C@@H](O[C@@H]4O[C@H](CO)[C@H](O)[C@H](O[C@]5(C(=O)[O-])C[C@H](O)[C@@H](NC(=O)CO)[C@H]([C@H](O)[C@H](O)CO)O5)[C@H]4O)[C@H](O)[C@H]3NC(C)=O)[C@H]2O)[C@H](O)[C@H]1O)[C@H](O)/C=C/CCCCCCCCCCCCC
- UDP-N-acetyl-alpha-D-galactosamine [UDP-N-acetyl-α-D-galactosamine(2−)]: CHEBI:67138; formula C17H25N3O17P2, charge -2; SMILES CC(=O)N[C@H]1[C@@H](OP(=O)([O-])OP(=O)([O-])OC[C@H]2O[C@@H](n3ccc(=O)[nH]c3=O)[C@H](O)[C@@H]2O)O[C@H](CO)[C@H](O)[C@@H]1O
Right side:
- a neolactoside IV(4)-beta-GalNAc-IV(3)-alpha-NeuGc-nLc4Cer(d18:1(4E)) [N-acetyl-β-D-galactosaminyl-(1→4)-α-N-glycoloylneuraminosyl-(2→3)-β-D-galactosyl-(1→4)-N-acetyl-β-D-glucosaminyl-(1→3)-β-D-galactosyl-(1→4)-β-D-glucosyl-(1↔1')-N-acyl-sphing-4-enine(1−)]: CHEBI:197446; formula C64H108N4O37R, charge -1; SMILES *C(=O)N[C@@H](CO[C@@H]1O[C@H](CO)[C@@H](O[C@@H]2O[C@H](CO)[C@H](O)[C@H](O[C@@H]3O[C@H](CO)[C@@H](O[C@@H]4O[C@H](CO)[C@H](O[C@@H]5O[C@H](CO)[C@H](O)[C@H](O)[C@H]5NC(C)=O)[C@H](O[C@]5(C(=O)[O-])C[C@H](O)[C@@H](NC(=O)CO)[C@H]([C@H](O)[C@H](O)CO)O5)[C@H]4O)[C@H](O)[C@H]3NC(C)=O)[C@H]2O)[C@H](O)[C@H]1O)[C@H](O)/C=C/CCCCCCCCCCCCC
- UDP [UDP(3−)]: CHEBI:58223; formula C9H11N2O12P2, charge -3; SMILES O=c1ccn([C@@H]2O[C@H](COP(=O)([O-])OP(=O)([O-])[O-])[C@@H](O)[C@H]2O)c(=O)[nH]1
- H(+) [hydron]: CHEBI:15378; formula H, charge 1; SMILES [H+]
Reaction SMILES (left to right): *C(=O)N[C@@H](CO[C@@H]1O[C@H](CO)[C@@H](O[C@@H]2O[C@H](CO)[C@H](O)[C@H](O[C@@H]3O[C@H](CO)[C@@H](O[C@@H]4O[C@H](CO)[C@H](O)[C@H](O[C@]5(C(=O)[O-])C[C@H](O)[C@@H](NC(=O)CO)[C@]([H])([C@H](O)[C@H](O)CO)O5)[C@H]4O)[C@H](O)[C@H]3NC(C)=O)[C@H]2O)[C@H](O)[C@H]1O)[C@H](O)/C=C/CCCCCCCCCCCCC.CC(=O)N[C@H]1[C@@H](OP(=O)([O-])OP(=O)([O-])OC[C@H]2O[C@@H](N3C=CC(=O)NC3=O)[C@H](O)[C@@H]2O)O[C@H](CO)[C@H](O)[C@@H]1O>>*C(=O)N[C@@H](CO[C@@H]1O[C@H](CO)[C@@H](O[C@@H]2O[C@H](CO)[C@H](O)[C@H](O[C@@H]3O[C@H](CO)[C@@H](O[C@@H]4O[C@H](CO)[C@H](O[C@@H]5O[C@H](CO)[C@H](O)[C@H](O)[C@H]5NC(C)=O)[C@H](O[C@]5(C(=O)[O-])C[C@H](O)[C@@H](NC(=O)CO)[C@]([H])([C@H](O)[C@H](O)CO)O5)[C@H]4O)[C@H](O)[C@H]3NC(C)=O)[C@H]2O)[C@H](O)[C@H]1O)[C@H](O)/C=C/CCCCCCCCCCCCC.O=C1C=CN([C@@H]2O[C@H](COP(=O)([O-])OP(=O)([O-])[O-])[C@@H](O)[C@H]2O)C(=O)N1.[H+]
Status: approved, chemically balanced.
Specific form of: a neolactoside IV(3)-alpha-NeuGc-nLc4Cer + UDP-N-acetyl-alpha-D-galactosamine = a neolactoside IV(4)-beta-GalNAc-IV(3)-alpha-NeuGc-nLc4Cer + UDP + H(+) (RHEA:43300)

Literature: PMID:7980468
